A drug

Properties
- Formula: C20H37N5O10
- Exact mass: 507.2540
- Mol weight: 507.54

Efficacy
- Pharmaceutic aid

Name of this drug: Versetamide (USAN/INN)
KEGG drug D06292

Cross-references
- CAS: 129009-83-2
- PubChem: 47207949
- ChEBI: 177768
- LigandBox: D06292
